EC 1.3.3.10, tryptophan alpha,beta-oxidase (SABIO-RK enzyme)
Other names: L-tryptophan:oxygen alpha,beta-oxidoreductase; L-tryptophan 2',3'-oxidase; L-tryptophan alpha,beta-dehydrogenase
Class: Oxidoreductases > Acting on the CH-CH group of donors > With oxygen as acceptor

Reactions measured:
- L-Tryptophan + O2 <-> H2O2 + alpha,beta-Didehydrotryptophan
- O2 + N-Acetyl-L-tryptophanamide <-> H2O2 + N-Acetyl-alpha,beta-dehydro-L-tryptophanamide
- O2 + N-Acetyl-L-tryptophan <-> H2O2 + N-Acetyl-alpha,beta-Didehydro-L-tryptophan
- O2 + L-Tryptophanamide <-> H2O2 + alpha,beta-Didehydrotryptophanamide
- O2 + Indole-3-propionic acid <-> H2O2 + alpha,beta-Didehydroindole-3-propionic acid